Terpenoid backbone biosynthesis - Dolosigranulum pigrum in Dolosigranulum pigrum
Subsystem of iDPM21RW: Model of Dolosigranulum pigrum 83VPs KB5 (BioModels MODEL2012220003), a genome-scale metabolic model of Dolosigranulum pigrum. It holds 14 reactions and 8 genes.

1. Acetyl-CoA C-acetyltransferase, EC 2.3.1.9
   2 Acetyl-CoA <-> Acetoacetyl-CoA + CoA  (cytosol)
   Genes: WP_143333054.1 or WP_143333907.1

2. 1-deoxy-D-xylulose 5-phosphate synthase, EC 2.2.1.7
   Glyceraldehyde 3-phosphate + H+ + Pyruvate -> CO2 + 1-deoxy-D-xylulose 5-phosphate  (cytosol)

3. 1-deoxy-D-xylulose reductoisomerase, EC 1.1.1.267
   1-deoxy-D-xylulose 5-phosphate + H+ + NADPH -> 2-C-methyl-D-erythritol 4-phosphate + NADP+  (cytosol)

4. 2-C-methyl-D-erythritol 4-phosphate cytidylyltransferase, EC 2.7.7.60
   2-C-methyl-D-erythritol 4-phosphate + CTP + H+ -> 4-(cytidine 5'-diphospho)-2-C-methyl-D-erythritol + Diphosphate  (cytosol)

5. 4-(cytidine 5'-diphospho)-2-C-methyl-D-erythritol kinase, EC 2.7.1.148
   4-(cytidine 5'-diphospho)-2-C-methyl-D-erythritol + ATP -> 2-phospho-4-(cytidine 5'-diphospho)-2-C-methyl-D-erythritol + ADP + H+  (cytosol)

6. 2-C-methyl-D-erythritol 2,4-cyclodiphosphate synthase, EC 4.6.1.12
   2-phospho-4-(cytidine 5'-diphospho)-2-C-methyl-D-erythritol -> 2-C-methyl-D-erythritol 2,4-cyclodiphosphate + CMP  (cytosol)

7. Mevalonate kinase  atp, EC 2.7.1.36
   ATP + R Mevalonate -> ADP + H+ + R 5 Phosphomevalonate  (cytosol)
   Genes: WP_111973617.1

8. Phosphomevalonate kinase, EC 2.7.4.2
   ATP + R 5 Phosphomevalonate -> ADP + R 5 Diphosphomevalonate  (cytosol)
   Genes: WP_143333666.1

9. Diphosphomevalonate decarboxylase, EC 4.1.1.33
   ATP + R 5 Diphosphomevalonate -> ADP + CO2 + Isopentenyl diphosphate + Phosphate  (cytosol)
   Genes: WP_143333665.1

10. Dimethylallyltranstransferase, EC 2.5.1.1
   Dimethylallyl diphosphate + Isopentenyl diphosphate -> Geranyl diphosphate + Diphosphate  (cytosol)
   Genes: WP_143333481.1

11. Geranyltranstransferase, EC 2.5.1.10
   Geranyl diphosphate + Isopentenyl diphosphate -> Farnesyl diphosphate + Diphosphate  (cytosol)
   Genes: WP_143333481.1

12. Decaprenyl synthase, EC 2.5.1.91
   Farnesyl diphosphate + 7 Isopentenyl diphosphate -> 7 Diphosphate + All trans Decaprenyl diphosphate  (cytosol)

13. Octaprenyl pyrophosphate synthase, EC 2.5.1.90
   Farnesyl diphosphate + 5 Isopentenyl diphosphate -> All-trans-Octaprenyl diphosphate + 5 Diphosphate  (cytosol)

14. Isopentenyl-diphosphate D-isomerase, EC 5.3.3.2
   Isopentenyl diphosphate <-> Dimethylallyl diphosphate  (cytosol)
   Genes: WP_143332973.1 or WP_143333667.1